MNXR149818: acetyl-phosphate ammonia:thioredoxin disulfide oxidoreductase(glycine-forming)

Reaction: 2 H(+) + glycine + Thioredoxin + phosphate = acetyl phosphate + trdox + NH4(+) + H2O
Mass and charge balanced.
Compounds:
- H(+) (MNXM1; mnx:PROTON), H, charge 1, SMILES [H+]
- glycine (MNXM29; chebi:57305), C2H5NO2, charge 0, SMILES [NH3+]CC(=O)[O-]
- Thioredoxin (MNXM741334; keggC:C00342), C10H14N4O4S2*4, charge 0, SMILES [*]N[C@@H](CS)C(=O)N[C@@H]([*])C(=O)N[C@@H]([*])C(=O)N[C@@H](CS)C([*])=O
- phosphate (MNXM9; chebi:43474), HO4P, charge -2, SMILES [H]OP(=O)([O-])[O-]
- acetyl phosphate (MNXM280; chebi:22191), C2H3O5P, charge -2, SMILES CC(=O)OP(=O)([O-])[O-]
- trdox (MNXM729079; seedM:cpd11420), C10H13N4O4S2*4, charge 1, SMILES [*][NH2+][C@H]1CSSC[C@@H](C([*])=O)NC(=O)[C@H]([*])NC(=O)[C@H]([*])NC1=O
- NH4(+) (MNXM729302; chebi:28938), H4N, charge 1, SMILES [H][N+]([H])([H])[H]
- H2O (WATER; mnx:WATER), H2O, charge 0, SMILES [H]O[H]
EC numbers: 1.21.4.2 (glycine reductase)

The same reaction in each source database:
- ModelSEED rxn11676 (acetyl-phosphate ammonia:thioredoxin disulfide oxidoreductase(glycine-forming); R07226): H2O + NH3 + Acetylphosphate + trdox = Phosphate + Glycine + H+ + trdrd
